G cgb00523 in Corynebacterium glutamicum ATCC 13032
Subsystem of iCBG21FR (BioModels MODEL2102050001), a genome-scale metabolic model of Corynebacterium glutamicum ATCC 13032. It holds 4 reactions and 4 genes.

reaction | equation | compartment | EC | gene rule | PMID
G1PTT: Glucose-1-phosphate thymidylyltransferase | H+ + DTTP + D-Glucose 1-phosphate → DTDPglucose + Diphosphate | cytosol | 2.7.7.24 | lcl_NC_006958_1_prot_WP_011013572_1_327 | -
TDPGDH: DTDPglucose 4,6-dehydratase | DTDPglucose → H2O + DTDP-4-dehydro-6-deoxy-D-glucose | cytosol | 4.2.1.46 | lcl_NC_006958_1_prot_WP_011013466_1_199 or lcl_NC_006958_1_prot_WP_011013574_1_329 | -
TDPDRR: DTDP-4-dehydrorhamnose reductase | H+ + NADPH + DTDP-4-dehydro-6-deoxy-L-mannose → DTDP-L-rhamnose + NADP+ | cytosol | 1.1.1.133 | lcl_NC_006958_1_prot_WP_011013573_1_328 | -
TDPDRRr | DTDP-L-rhamnose + NADP+ ⇌ NADPH + H+ + DTDP-4-dehydro-6-deoxy-L-mannose | cytosol | - | lcl_NC_006958_1_prot_WP_011013573_1_328 | -